septum site-determining protein MinC
KEGG ortholog K03610
Symbol: minC

## Functional classification
  KEGG Orthology (KO) > Brite Hierarchies > Protein families: genetic information processing > Chromosome and associated proteins
  KEGG Orthology (KO) > Brite Hierarchies > Protein families: signaling and cellular processes > Cytoskeleton proteins
  Chromosome and associated proteins > Prokaryotic type > Chromosome partitioning proteins > Inhibitors of FtsZ assembly
  Cytoskeleton proteins > Prokaryotic cytoskeleton proteins > MinD / ParA class of bacterial cytoskeletal proteins

## Genes in model organisms
  Escherichia coli K-12 MG1655: minC
  Bacillus subtilis subsp. subtilis 168: minC
  Pseudomonas aeruginosa PAO1: minC
  Synechocystis sp. PCC 6803: minC

## Cross-references
  COG: COG0850

## References
  Li G and Young KD. Isolation and identification of new inner membrane-associated proteins that localize to cell poles in Escherichia coli. Mol Microbiol 84:276-95 (2012) doi:10.1111/j.1365-2958.2012.08021.x
